5 reactions in ModelSEED biochemistry, ordered through shared intermediates.

1. rxn16141 | R09281 | NADP + 4-Hydroxybutanoate <=> NADPH + H+ + 4-Oxobutanoate | EC 1.1.1.-, 1.1.1.co, 1.2.1.16; dG'0 0.8 +/- 0.0 kcal/mol (openTECR)
2. rxn00508 | Succinate-semialdehyde:NAD+ oxidoreductase | H2O + NAD + 4-Oxobutanoate => NADH + Succinate + 2 H+ | EC 1.2.1.16, 1.2.1.24; dG'0 -8.0 +/- 0.7 kcal/mol (eQuilibrator)
3. rxn00194 | L-glutamate 1-carboxy-lyase (4-aminobutanoate-forming) | L-Glutamate + H+ => CO2 + GABA | EC 4.1.1.15; dG'0 -3.1 +/- 1.0 kcal/mol (Group contribution)
4. rxn01204 | 4-aminobutanoate:2-oxoglutarate aminotransferase | 2-Oxoglutarate + GABA <=> L-Glutamate + 4-Oxobutanoate | EC 2.6.1.19; dG'0 1.6 +/- 0.6 kcal/mol (openTECR)
5. rxn24212 | 4-aminobutyrate transaminase (pyruvate dependent) | Pyruvate + GABA <=> L-Alanine + 4-Oxobutanoate | EC 2.6.1.-, 2.6.1.19, 2.6.1.96; dG'0 1.5 +/- 0.4 kcal/mol (eQuilibrator)

Name of this MetaCyc pathway: L-glutamate degradation IV
Classes: L-glutamate Degradation; Proteinogenic Amino Acid Degradation; Amino Acid Degradation; Degradation/Utilization/Assimilation
Contains: 4-aminobutanoate degradation I; 4-aminobutanoate degradation IV; L-glutamate degradation IX (via 4-aminobutanoate)